MNXR104777: Tegafur exchange

Reaction: Tegafur [side 1] = Tegafur [side 2]
Mass and charge balanced. Transport between compartments.
Compounds:
- Tegafur (MNXM9133; chebi:32188), C8H9FN2O3, charge 0, SMILES O=C1NC(=O)N(C2CCCO2)C=C1F

The same reaction in each source database:
- BiGG EX_tega_e (Tegafur exchange): Tegafur [model boundary] = Tegafur [extracellular]
- BiGG TEGAt (Nucleobase transport, tegafur (extracellular)): Tegafur [cytosol] = Tegafur [extracellular]
- ModelSEED rxn34448 (nucleobase transport, tegafur (extracellular); R_TEGAt; nucleobase transport, tegafur): Tegafur [outside] = Tegafur [inside]
